# HrcA regulon

Organism: Dechloromonas aromatica RCB
Source: RegPrecise 3
Regulator type: Transcription factor
Regulation mode: repressor
Size: 3 genes in 2 operons
Method: comparative genomics reconstruction; positions are relative to the first gene's start codon

Regulated operons:
- rpoH. Site: TTAGCACTCTTATGCAGCGAGTGCTAA at -61 (score 7.1). Genes: rpoH (Daro_3837): Heat shock response RNA polymerase sigma factor RpoH (Sigma 32).
- groS-groL. Site: TTAGCACTCACCGGCGACGAGTGCTAA at -115 (score 7.4). Genes: groS (Daro_0425): Heat shock protein 60 family co-chaperone GroES; groL (Daro_0426): Heat shock protein 60 family chaperone GroEL.

Biological process: Heat shock response
Effector: Heat shock
Regulator family: HrcA
Regulator locus tag: Daro_0930
Regulog: HrcA - Various betaproteobacteria
